A KEGG ortholog group

Functional classification
  KEGG Orthology (KO) > Brite Hierarchies > Protein families: genetic information processing > Chromosome and associated proteins
  Chromosome and associated proteins > Eukaryotic type > Sister chromatid separation proteins > Aurora kinases > Regulators of Aurora kinases

This ortholog is protein aurora borealis.
KEGG ortholog K16831
Symbol: BORA

Genes in model organisms
  Homo sapiens (human): BORA
  Mus musculus (house mouse): Bora
  Drosophila melanogaster (fruit fly): bora
  Caenorhabditis elegans (nematode): spat-1
  Rattus norvegicus (rat): Bora
  Danio rerio (zebrafish): bora

References
  Hutterer A et al. Mitotic activation of the kinase Aurora-A requires its binding partner Bora. Dev Cell 11:147-57 (2006) PMID:16890155
